Reaction: (1E,3Z)-1-(3,4-Dihydroxyphenyl)-3-hydroxydeca-1,3-dien-5-one (MNXM1370720) = 1-(4-Hydroxyphenyl)-1-decene-3,5-dione (MNXM1372205)
Not balanced or not checked.

The same reaction in each source database:
- ModelSEED: 1-(4-Hydroxyphenyl)-1-decene-3,5-dione = 1-(3,4-Dihydroxyphenyl)-1-decene-3,5-dione

Names: R08801

Source identifiers: ModelSEED rxn15797
MetaNetX MNXR196193
